GRIN2C: pathway-derived functional interactions
Reactome functional interaction network. Organism: Homo sapiens.

GRIN2C acts on [catalysis] RAC1, RHOG, RHOJ, RHOQ.
GRIN2C is acted on by [catalysis] PKN1, PKN2, PKN3, PRKCA, PRKCB, PRKCD, PRKCE, PRKCG, PRKCH, PRKCI, PRKCQ, PRKCZ.
GRIN2C is functionally linked, without direction, to [same complex, shared input] BEGAIN, DLG2, DLG3, DLG4, GRIN1, GRIN2A, HTT, LRFN1, LRFN2, PDLIM5, SIPA1L1.
GRIN2C is functionally linked, without direction, to [same complex] GRIK1, GRIK2, GRIK3, GRIK4, GRIK5, HAP1.